Curated chemical-gene interactions, Comparative Toxicogenomics Database
Organism: Rattus norvegicus

Effects on cell and tissue processes:
- [Ethanol affects fatty acid metabolic process] which results in increased abundance of the compound, in Serum (PMID 38341112)
- [[Polychlorinated Biphenyls results in increased abundance of [Polychlorinated Biphenyls co-treated with Chlorodiphenyl (54% Chlorine)]] which affects fatty acid metabolic process] which results in decreased abundance of the compound, in Plasma (PMID 34994547)
- wuji wan formula inhibits the reaction [[Ethanol affects fatty acid metabolic process] which results in increased abundance of the compound], in Serum (PMID 38341112)
- [paclobutrazol affects unsaturated fatty acid metabolic process] which results in decreased abundance of the compound, in Serum (PMID 35298131)

Compound: arachidic acid (MeSH C094477)
